Orphenadrine H1-Antihistamine Action
Source: PathBank, through Pathway Commons. Organism: Homo sapiens.
Genes (8): GNAQ, GNB1, GNG2, HRH1, ITPR1, NFKB1, PLCB1, PRKCB
Small molecules (5): 1,2-diacyl-sn-glycerol; 1-phosphatidyl-1D-myo-inositol 4,5-bisphosphate; 1D-myo-inositol 1,4,5-trisphosphate; calcium(2+); histamine
These relations were computed from reaction records, so a cited paper may support only one of the underlying steps.

Relations between its molecules:
histamine affects HRH1 [PMID 2419744, 11238657, 12147327, 16354729, 18360087, 23333628].
1-phosphatidyl-1D-myo-inositol 4,5-bisphosphate is consumed under control of PLCB1 [PMID 11672421, 11752597, 15219998, 15343367, 17376402].
1-phosphatidyl-1D-myo-inositol 4,5-bisphosphate is used to produce 1D-myo-inositol 1,4,5-trisphosphate [PMID 7486687, 10579907, 11399424, 11672421, 11752597, 13678960 and 5 more]; 1,2-diacyl-sn-glycerol.
PLCB1 controls production of 1D-myo-inositol 1,4,5-trisphosphate [PMID 1319997, 1328213, 1708307, 2558572, 3144974, 7683662 and 35 more]; 1,2-diacyl-sn-glycerol [PMID 1333955, 1374290, 1376928, 1599430, 1644792, 1705565 and 20 more].
ITPR1 controls transport of the chemical calcium(2+) [PMID 1693919, 11413485, 12471263, 15545263, 16920709, 17429043 and 5 more].
Found in complexes with one another: GNAQ, GNB1, GNG2, HRH1 [PMID 7972043, 9238069, 10518015, 15004227, 15782186, 16099817 and 3 more].
GNAQ interacts with PLCB1 [PMID 11753430, 12193606, 16754659].
NFKB1 interacts with PRKCB.